Text mining of the figure suggests these Homo sapiens genes: C3, TF, MASP2, C2, C5, PLG
Text mining of the figure suggests these Mus musculus genes: pk, C3, Masp2, C2, Plg

Caption: Cross talk between the coagulation and complement system. The coagulation cascade, the complement system, and fibrinolysis (simplified) communicate through many direct and bidirectional interactions (indicated). Activated clotting Factor XII can activate the classical complement pathway through cleavage of the complement component C1. Similarly, thrombin, kallikrein, and plasmin directly cleave complement component C3, as well as its activation fragments (not shown). Moreover, thrombin can cleave C5 into C5a, which occurs independently of C3 and therefore represents a bypass of the three traditional complement activation pathways (the classical, the lectin, and alternative pathways) []. Thrombin-activatable fibrinolysis inhibitor (TAFI) inactivates C3a and C5a in a negative feedback loop. The complement system also amplifies coagulation through the C5a-mediated induction of expression of tissue factor (TF) and plasminogen activator inhibitor 1 by leukocytes (not shown), the latter of which inhibits fibrinolysis. In addition, mannan-binding lectin serine protease 2 (MASP2) of the lectin complement activation pathway triggers coagulation by converting prothrombin to thrombin. MAC, membrane attack complex (C5b–C9); see also [, ]
Paper: Pathologies at the nexus of blood coagulation and inflammation: thrombin in hemostasis, cancer, and beyond. Sven Danckwardt, et al. J Mol Med (Berl). 2013;91(11):1257-1271. PMC3825489, F3
Pathway figure: Cross talk between the coagulation and complement system
